# O1a-O2a:*-C1z:C1b-C1b
KEGG reaction class RC00247 (atom-type changes at the reaction centre, the different atoms and the matched atoms)

[Substrate-product pairs]
- (2,1-beta-D-Fructosyl)n / (2,1-beta-D-Fructosyl)n
- alpha-N-Acetylneuraminyl-2,3-beta-D-galactosyl-1,3-N-acetyl-D-galactosaminyl-R / alpha-N-Acetylneuraminyl-2,3-beta-D-galactose-1,3-(alpha-N-acetylneuraminyl-2,6)-N-acetyl-D-galactosaminyl-R
- KDO2-lipid IVA / alpha-Kdo-(2->8)-alpha-Kdo-(2->4)-alpha-Kdo-(2->6)-lipid IVA
- 2,3,2'3'-Tetrakis(3-hydroxytetradecanoyl)-D-glucosaminyl-1,6-beta-D-glucosamine 1,4'-bisphosphate / 3-Deoxy-D-manno-octulosonyl-lipid IV(A)
- beta-D-Galactosyl-1,4-N-acetyl-D-glucosaminyl-glycoprotein / alpha-N-Acetylneuraminyl-2,6-beta-D-galactosyl-1,4-N-acetyl-D-glucosaminyl-glycoprotein
- Lactosylceramide / alpha-N-Acetylneuraminyl-2,6-beta-galactosyl-1,4-beta-D-glucosylceramide
- N-Acetyllactosamine / alpha-N-Acetylneuraminyl-2,6-beta-D-galactosyl-1,4-N-acetyl-beta-D-glucosamine
- Sucrose / 1F-beta-D-Fructosylsucrose

[Reactions]
- (2,1-beta-D-Fructosyl)n(m) + (2,1-beta-D-Fructosyl)n(n) <=> (2,1-beta-D-Fructosyl)n(m-1) + (2,1-beta-D-Fructosyl)n(n+1) (R04193)
- CMP-N-acetylneuraminate + alpha-N-Acetylneuraminyl-2,3-beta-D-galactosyl-1,3-N-acetyl-D-galactosaminyl-R <=> CMP + alpha-N-Acetylneuraminyl-2,3-beta-D-galactose-1,3-(alpha-N-acetylneuraminyl-2,6)-N-acetyl-D-galactosaminyl-R (R04635)
- KDO2-lipid IVA + CMP-3-deoxy-D-manno-octulosonate <=> alpha-Kdo-(2->8)-alpha-Kdo-(2->4)-alpha-Kdo-(2->6)-lipid IVA + CMP (R09763)
- 2,3,2'3'-Tetrakis(3-hydroxytetradecanoyl)-D-glucosaminyl-1,6-beta-D-glucosamine 1,4'-bisphosphate + CMP-3-deoxy-D-manno-octulosonate <=> 3-Deoxy-D-manno-octulosonyl-lipid IV(A) + CMP (R04658)
- Sucrose + (2,1-beta-D-Fructosyl)n <=> D-Glucose + (2,1-beta-D-Fructosyl)n (R04194)
- CMP-N-acetylneuraminate + beta-D-Galactosyl-1,4-N-acetyl-D-glucosaminyl-glycoprotein <=> CMP + alpha-N-Acetylneuraminyl-2,6-beta-D-galactosyl-1,4-N-acetyl-D-glucosaminyl-glycoprotein (R05580)
- CMP-N-acetylneuraminate + Lactosylceramide <=> CMP + alpha-N-Acetylneuraminyl-2,6-beta-galactosyl-1,4-beta-D-glucosylceramide (R03489)
- CMP-N-acetylneuraminate + N-Acetyllactosamine <=> CMP + alpha-N-Acetylneuraminyl-2,6-beta-D-galactosyl-1,4-N-acetyl-beta-D-glucosamine (R04532)
- 2 Sucrose <=> D-Glucose + 1F-beta-D-Fructosylsucrose (R00015)

[Pathways]
- Starch and sucrose metabolism (rn00500)
- Lipopolysaccharide biosynthesis (rn00540)
- Metabolic pathways (rn01100)

[Orthologs]
- 3-deoxy-D-manno-octulosonic-acid transferase [EC:2.4.99.12 2.4.99.13 2.4.99.14 2.4.99.15] (K02527)
- N-acetylgalactosaminide alpha-2,6-sialyltransferase (sialyltransferase 7C) [EC:2.4.3.7] (K03373)
- N-acetylgalactosaminide alpha-2,6-sialyltransferase (sialyltransferase 7D) [EC:2.4.3.7] (K03374)
- inulosucrase [EC:2.4.1.9] (K20811)
